Automatic matches of the figure's words to Homo sapiens gene names (unchecked): SHH, CTNNB1, CDC42, RHO

Caption: Catenins regulate downstream signals that impact on several aspects of cell behavior. β-catenin has a well-established role in the Wnt signaling pathway, where it associates with members of the Lef/Tcf family of DNA-binding proteins to alter transcription. α-catenin orchestrates the appropriate balance between cell proliferation and differentiation by regulating a diverse number of signaling pathways including: Sonic hedgehog (Shh) and its downstream transcriptional mediator Gli; tyr kinase growth factor receptors and their downstream proliferation effectors Ras/MAPK; and NFκB, which when phosphorylated can enter the nucleus and regulate the expression of genes involved in proinflammatory responses. Loss-of-function mutations in α-catenin are associated with tissue degeneration, cancer, and marked inflammation. Loss-of-function mutations in p120-catenin have minor roles in lower eukaryotes such as Drosophila and C. elegans. However, in higher eukaryotes, alterations in p120-catenin promote the degradation of cadherins and deregulation of Kaiso. Additionally, cytosolic p120-catenin regulates the activities of Rho GTPases, inhibiting RhoA and activating Rac1 and Cdc42, thereby regulating actin cytoskeleton dynamics and cell migration. In addition, consistent with the broad roles for Rho GTPases in cell behavior, p120-catenin may also regulate several regulatory events, such as the RhoA-GTPase-mediated activation of IKK, the kinase that phosphorylates and activates NFκB. Genetic studies in mice have unambiguously demonstrated that the absence of p120-catenin is deleterious in skin, salivary gland, and brain tissues by modulating signals that promote tissue proliferation, migration, and inflammation, which may predispose the tissue to cancer.
Paper: Catenins: Keeping Cells from Getting Their Signals Crossed. Mirna Perez-Moreno, et al. Dev Cell. ;11(5):601-612. PMC2405914, F4
Pathway figure: Catenins: Keeping Cells from Getting Their Signals Crossed
